Formaldehyde degradation in Colletotrichum graminicola (strain M1.001 / M2 / FGSC 10212) (Maize anthracnose fungus) (Glomerella graminicola)

Class: One-carbon metabolism

Sub-pathway: formate from formaldehyde (glutathione route)
Step 1 of 3: Putative glutathione-dependent formaldehyde-activating enzyme, gene GLRG_08555, UniProt E3QRY8, EC 4.4.1.22
  S-(hydroxymethyl)glutathione = glutathione + formaldehyde [RHEA:22488]
  Cofactors: Zn(2+)
  Evidence for the pathway: by sequence model
